Organism: Homo sapiens
Source: DisGeNet, disease

Members (6):
ADAR, IFIH1, RNASEH2B, SAMHD1, TREX1, USP18

Category: Aicardi-Goutieres Syndrome 2